Level of organisation: Organ
Organ: brain
Component: process regulation of hormone levels (GO:0010817), object thyroxine (CHEBI:30660), action decreased
Upstream events: Thyroxine (T4) in serum, Decreased
Downstream events: Hippocampal gene expression, Altered; Reduced levels of BDNF
Taxa (evidence): human (high), rat (high), chicken (low)
Life stages: During brain development (high)
Sex: Female (high), Male (high)

Name: Thyroxine (T4) in neuronal tissue, Decreased
Key event 280, AOP-Wiki

Part of:
- Upregulation of Thyroid Hormone Catabolism via Activation of Hepatic Nuclear Receptors, and Subsequent Adverse Neurodevelopmental Outcomes in Mammals (AOP 8, as key event)
- Inhibition of Thyroperoxidase and Subsequent Adverse Neurodevelopmental Outcomes in Mammals (AOP 42, as key event)
- Inhibition of Na+/I- symporter (NIS) leads to learning and memory impairment (AOP 54, as key event)
- XX Inhibition of Sodium Iodide Symporter and Subsequent Adverse Neurodevelopmental Outcomes in Mammals (AOP 65, as key event)
- Sodium Iodide Symporter (NIS) Inhibition and Subsequent Adverse Neurodevelopmental Outcomes in Mammals (AOP 134, as key event)
- Interference with thyroid serum binding protein transthyretin and subsequent adverse human neurodevelopmental toxicity (AOP 152, as key event)
- AhR activation in the liver leading to Subsequent Adverse Neurodevelopmental Outcomes in Mammals (AOP 458, as key event)
- AhR activation in the thyroid leading to Subsequent Adverse Neurodevelopmental Outcomes in Mammals (AOP 459, as key event)

How it works:
Thyroid hormones (TH) are present in brain tissue of most vertebrate species, and thyroxine (T4) is converted to triiodothyronine (T3) locally in this tissue. The amount of THs in brain is known to vary during development and to differ among brain regions (Calvo et al., 1990; Kester et al., 2004; Tu et al., 1999). In human cerebral cortex, T3 increases steadily from 13-weeks, reaching adult levels by 20 weeks post conception. This occurs despite very low and unchanging levels in fetal serum T3, when fetal serum T4 increases 3-fold over the same period. This indicates that T3 in fetal brain is locally generated from serum-derived T4 via the activity of deiodinases, primarily DIO2. DIO2 serves to convert T4 to T3. During this time in fetal development DIO3 activity, which converts T3 to the inactive reverse T3 (rT3), remains very low in cortex. In contrast, in other brain regions including hippocampus and cerebellum, T3 remains low throughout early and mid-gestation and corresponds with high activity of DIO3 in these brain regions. In late gestation and after birth, DIO3 levels drop in hippocampus and cerebellum with a corresponding increase in T3 concentrations (Kester et al., 2004).
A similar spatial and temporal profile of deiodinase activity and corresponding brain hormone concentrations has been observed in rodent brain (Calvo et al., 1990; Tu et al., 1999). In the rat, either whole brain or cortex have been preferentially assessed due to the low levels of hormones present and the small tissue volumes make quantitification difficult. Brain T3 and T4 rise in parallel from gestational day 10 to gestational day 20 in rat. They are typically both quite low until gestational 17 with steep increases between GD18 and GD20 corresponding to the onset of fetal thyroid function (Calvo et al., 1990; Ruiz de Ono et al., 1988; Obergon et al., 1981). Just before birth, brain T3 and T4 concentrations are about one-third to one-half that of adult brain. Brain development in the early postnatal period in rat is roughly equivalent to the 3rd trimester in humans such that adult levels of T3 and T4 in brain are not reached in rodents until the 2nd-3rd postnatal week.
For THs to gain access to brain tissue they need to cross the blood brain barrier (BBB) which regulates the active transport of TH into neurons. Many transporter proteins have been identified, and the monocarboxylate transporters (Mct8, Mct10) and anion-transporting polypeptide (OATP1c1) show the highest degree of affinity towards TH and are prevalent in brain (Jansen et al., 2007; Mayer et al., 2014). Transporters express a distinct distribution pattern that varies by tissue and age (Friesema et al., 2005; Henneman et al., 2001; Visser et al., 2007; Heuer et al., 2005; Muller and Heuer, 2007). Although several transporters have been identified, current knowledge of cell specific profile of transporters is limited.
Most of the hormone transported across the blood brain barrier is in the form of T4, primarily through the cellular membrane transporters (e.g., OATP1c1 transporter) into the astrocyte (Visser and Visser, 2012; Sugiyama et al., 2003; Tohyama et al., 2004). Within the astrocyte, T4 is converted into T3 via the local activity of deiodinase 2 (DIO2) (Guadano-Ferraz et al., 1997). A small amount of T3 may cross the blood brain barrier directly via the T3-specific transporter, MCT8 (Heuer et al., 2005). Although in mature brain T3 derives partially from the circulation and from the deiodination of T4, in the fetal brain T3 is exclusively a product of T4 deiodination (Calvo et al., 1990; Grijota-Martinez et al., 2011). In both cases, only the required amount of T3 is utilized in neurons and the excess is degraded by the neuron-specific deiodinase DIO3 (Tu et al., 1999; St. Germain et al., 2009; Hernandez et al., 2010).
Both deiodinase and transporter expression in brain peak in different brain regions at different times in fetal and neonatal life (Kester et al., 2004; Bates et al., 1999; Muller and Heuer, 2014; Heuer, 2007). Collectively, these spatial and temporal patterns of transporter expression and deiodinase activity provide exquisite control of brain T3 available for nuclear receptor activation and regulated gene expression.

How it is measured or detected:
Radioimmunoassays (RIAs) are commonly used to detect TH in the brain (e.g., Obregon et al., 1982; Calvo et al., 1990; Morse et al., 1996; Bansal et al., 2005; Gilbert et al., 2013). The method (and minor variants) is well established in the published literature. However, it is not available in a simple 'kit' and requires technical knowledge of RIAs, thus has not been used in most routine toxicology studies. Evaluations in neuronal tissue are complicated by the difficulty of the fatty matrix, heterogeneity of regions within the brain, and low tissue concentrations and small tissue amounts especially in immature brain. Most often whole brain homogenates are assessed, obfuscating the known temporal and regional differences in brain hormone present. Two analytical techniques, LC- and HPLC-inductively coupled plasma–mass spectrometry have recently been used to measure brain concentrations of TH. These techniques have proven capable of measuring very low levels in whole-body homogenates of frog tadpoles at different developmental stages (e.g., Simon et al., 2002; Tietge et al., 2010). The assay detects I–, MIT, DIT, T4, T3, and rT3. More recently, Wang and Stapleton (2010) and Donzelli et al. (2016) used liquid chromatography-tandem mass spectrometry for the simultaneous analysis of five THs including thyroxine (T4), 3,3′,5-triidothyronine (T3), 3,3′,5′-triiodothyronine (rT3; reverse T3), 3,3′-diiodothyronine (3,3′-T2), and 3,5-diiodothyronine (3,5-T2) in serum and a variety of tissues including brain. These analytical methods require expensive equipment and technical expertise and as such are not routinely used.

Taxonomic applicability:
THs are critical for normal brain development in most vertebrates, primarily documented empirically in mammalian species (Bernal, 2013). However, there is compelling data that demonstrates the need for TH in brain development for many other taxa, including: birds, fish and frogs (Van Herck et al., 2013; Denver, 1998; Power et al., 2001). The most well known non-mammalian action of TH is to induce metamorphosis in amphibians and some fish species. However, there is a fundamental difference in the mechanisms by which T3 affects amphibian metamorphosis vs its role in mammalian brain development (Galton, 1983). In the rat, brain development proceeds, even if defective, despite the absence of TH. By contrast, TH administration to tadpoles induces early metamorphosis, whereas in its absence, tadpoles grow to extremely large size, but the metamorphosis program is never activated (Galton, 1983).

References:
Bansal R, You SH, Herzig CT, Zoeller RT (2005). Maternal thyroid hormone increases HES expression in the fetal rat brain: an effect mimicked by exposure to a mixture of polychlorinated biphenyls (PCBs). Brain Res Dev Brain Res 156:13-22.
Bates JM, St Germain DL, Galton VA. Expression profiles of the three iodothyronine deiodinases, D1, D2, and D3, in the developing rat. Endocrinology. 1999 Feb;140(2):844-51.
Bernal J. (2013). Thyroid Hormones in Brain Development and Function. In: De Groot LJ, Chrousos G, Dungan K, Feingold KR, Grossman A, Hershman JM, Koch C, Korbonits M, McLachlan R, New M, Purnell J, Rebar R, Singer F, Vinik A, editors. Endotext [Internet]. South Dartmouth (MA): MDText.com, Inc.; 2000-2015. www.thyroidmanager.org
Calvo R, Obregón MJ, Ruiz de Oña C, Escobar del Rey F, Morreale de Escobar G. (1990). Congenital hypothyroidism, as studied in rats. Crucial role of maternal thyroxine but not of 3,5,3′-triiodothyronine in the protection of the fetal brain. J. Clin. Invest. 86:889-899.
Chatonnet F., Picou F., Fauquier T., and Flamant F., (2011). Thyroid Hormone Action in Cerebellum and Cerebral Cortex Development, Journal of Thyroid Research, Volume 2011, Article ID 145762, 8 pages http://dx.doi.org/10.4061/2011/145762)
Denver, RJ 1998 The molecular basis of thyroid hormone-dependent central nervous system remodeling during amphibian metamorphosis. Comparative Biochemistry and Physiology Part C: Pharmacology, Toxicology and Endocrinology, 119:219-228.
Donzelli R, Colligiani D, Kusmic C, Sabatini M, Lorenzini L, Accorroni A, Nannipieri M, Saba A, Iervasi G, Zucchi R. Effect of Hypothyroidism and Hyperthyroidism on Tissue Thyroid Hormone Concentrations in Rat. Eur Thyroid J. 2016 Mar;5(1):27-34.
Friesema EC, Jansen J, Milici C, Visser TJ (2005) Thyroid hormone transporters. Vitam Horm 70:137-167.
Galton VH 1983 Thyroid hormone action in amphibian metamorphosis. In: Oppenheimer JH, Samuels HH (eds) Molecular Basis of Thyroid Hormone Action. Academic Press, New York, pp 445–483.
Gilbert ME, Hedge JM, Valentin-Blasini L, Blount BC, Kannan K, Tietge J, Zoeller RT, Crofton KM, Jarrett JM, Fisher JW (2013) An animal model of marginal iodine deficiency during development: the thyroid axis and neurodevelopmental outcome. Toxicol Sci 132:177-195.
Grijota-Martinez C, Diez D, Morreale de Escobar G, Bernal J, Morte B. (2011). Lack of action of exogenously administered T3 on the fetal rat brain despite expression of the monocarboxylate transporter 8. Endocrinology. 152:1713-1721.
Guadano-Ferraz A, Obregon MJ, St Germain DL, Bernal J. (1997). The type 2 iodothyronine deiodinase is expressed primarily in glial cells in the neonatal rat brain. Proc Natl Acad Sci USA. 94: 10391–10396.
Hennemann G, Docter R, Friesema EC, de Jong M, Krenning EP, Visser TJ. (2001). Plasma membrane transport of thyroid hormones and its role in thyroid hormone metabolism and bioavailability. Endocr Rev. 22:451-476.
Hernandez A, Quignodon L, Martinez ME, Flamant F, St Germain DL. Type 3 deiodinase deficiency causes spatial and temporal alterations in brain T3 signaling that are dissociated from serum thyroid hormone levels. Endocrinology. 2010 Nov;151(11):5550-8.
Heuer H. (2007). The importance of thyroid hormone transporters for brain development and function. Best Pract Res Clin Endocrinol Metab. 21:265–276.
Heuer H, Maier MK, Iden S, Mittag J, Friesema EC, Visser TJ, Bauer K. (2005). The monocarboxylate transporter 8 linked to human psychomotor retardation is highly expressed in thyroid hormone-sensitive neuron populations. Endocrinology 146:1701–1706.
Jansen J, Friesema EC, Kester MH, Milici C, Reeser M, Gruters A, Barrett TG, Mancilla EE, Svensson J, Wemeau JL, Busi da Silva Canalli MH, Lundgren J, McEntagart ME, Hopper N, Arts WF, Visser TJ (2007) Functional analysis of monocarboxylate transporter 8 mutations identified in patients with X-linked psychomotor retardation and elevated serum triiodothyronine. J Clin Endocrinol Metab 92:2378-2381.
Kester MH, Martinez de Mena R, Obregon MJ, Marinkovic D, Howatson A, Visser TJ, Hume R, Morreale de Escobar G. (2004). Iodothyronine levels in the human developing brain: major regulatory roles of iodothyronine deiodinases in different areas. J Clin Endocrinol Metab 89:3117–3128.
Mayer S, Müller J, Bauer R, Richert S, Kassmann CM, Darras VM, Buder K, Boelen A, Visser TJ, Heuer H. Transporters MCT8 and OATP1C1 maintain murine brain thyroid hormone homeostasis. J Clin Invest. 2014 May 1;124(5):1987-99.
Moog N.K., Entringer S., Heim Ch., Wadhwa PD., Kathmann N., Buss C. (2017). Influence of maternal thyroid hormones during gestation on fetal brain development. Neuroscience, 2017, 342: 68–100. doi:10.1016/j.neuroscience.2015.09.0
Morse DC, Wehler EK, Wesseling W, Koeman JH, Brouwer A. Alterations in rat brain thyroid hormone status following pre- and postnatal exposure to polychlorinated biphenyls (Aroclor 1254). Toxicol Appl Pharmacol. 1996 Feb;136(2):269-79
Müller J, Heuer H. Expression pattern of thyroid hormone transporters in the postnatal mouse brain. Front Endocrinol (Lausanne). 2014 Jun 18:5:92.
Obregon MJ, Mallol J, Escobar del Rey F, Morreale de Escobar G. (1981). Presence of l-thyroxine and 3,5,3-triiodo-l-thyronine in tissues from thyroidectomised rats. Endocrinology 109:908-913.
Power DM, Llewellyn L, Faustino M, Nowell MA, Björnsson BT, Einarsdottir IE, Canario AV, Sweeney GE. Thyroid hormones in growth and development of fish. Comp Biochem Physiol C Toxicol Pharmacol. 2001 Dec;130(4):447-59.
Ruiz de Oña C, Obregón MJ, Escobar del Rey F, Morreale de Escobar G. Developmental changes in rat brain 5'-deiodinase and thyroid hormones during the fetal period: the effects of fetal hypothyroidism and maternal thyroid hormones. Pediatr Res. 1988 Nov;24(5):588-94.
Simon R, Tietge JE, Michalke B, Degitz S, Schramm KW. Iodine species and the endocrine system: thyroid hormone levels in adult Danio rerio and developing Xenopus laevis. Anal Bioanal Chem. 2002 Feb;372(3):481-5.
St Germain DL, Galton VA, Hernandez A. (2009). Minireview: Defining the roles of the iodothyronine deiodinases: current concepts and challenges. Endocrinology. 150:1097-107.
Sugiyama D, Kusuhara H, Taniguchi H, Ishikawa S, Nozaki Y, Aburatani H, Sugiyama Y. (2003). Functional characterization of rat brain-specific organic anion transporter (Oatp14) at the blood–brain barrier: high affinity transporter for thyroxine. J Biol Chem. 278:43489–43495.
Tietge JE, Butterworth BC, Haselman JT, Holcombe GW, Hornung MW, Korte JJ, Kosian PA, Wolfe M, Degitz SJ. Early temporal effects of three thyroid hormone synthesis inhibitors in Xenopus laevis. Aquat Toxicol. 2010 Jun 1;98(1):44-50.
Tohyama K, Kusuhara H, Sugiyama Y. (2004). Involvement of multispecific organic anion transporter, Oatp14 (Slc21a14), in the transport of thyroxine across the blood-brain barrier. Endocrinology. 145: 4384–4391.
Tu HM, Legradi G, Bartha T, Salvatore D, Lechan RM, Larsen PR. (1999). Regional expression of the type 3 iodothyronine deiodinase messenger ribonucleic acid in the rat central nervous system and its regulation by thyroid hormone. Endocrinology. 140: 784–790.
Van Herck SL, Geysens S, Delbaere J, Darras VM. Regulators of thyroid hormone availability and action in embryonic chicken brain development. Gen Comp Endocrinol. 2013.190:96-104.
Visser EW, Visser TJ. (2012). Finding the way into the brain without MCT8. J Clin Enodcrinol Metab. 97:4362-4365.
Visser WE, Friesema EC, Jansen J, Visser TJ. (2007). Thyroid hormone transport by monocarboxylate transporters. Best Pract Res Clin Endocrinol Metab. 21:223–236.
Wang, D. and Stapleton, HM. (2010) Analysis of thyroid hormones in serum by liquid chromatography -tandem mass spectrometry. Anal Bioanal Chem. 2010 Jul; 397(5): 1831–1839